Organism: Mus musculus

Receptors in cell-cell communication lists:
- Cntn2 (Contactin-2): listed by Baccin 2020; most lists have ligand and receptor the other way round; membrane ligand; curators' verdict: not expressed

Ligand: Cntnap2
Protein name: Contactin-associated protein-like 2